L-arginine degradation via ADI pathway in Haemophilus influenzae (strain ATCC 51907 / DSM 11121 / KW20 / Rd)

Class: Amino-acid degradation

Member: Carbamate kinase, gene arcC (HI_0595), UniProt P44769, EC 2.7.2.2
  hydrogencarbonate + NH4(+) + ATP = carbamoyl phosphate + ADP + H2O + H(+) [RHEA:10152]
  Location: Cytoplasm
  Evidence for the pathway: by similarity

Sub-pathway: carbamoyl phosphate from L-arginine
Step 2 of 2: Ornithine carbamoyltransferase, catabolic, gene arcB (HI_0596), UniProt P44770, EC 2.1.3.3
  carbamoyl phosphate + L-ornithine = L-citrulline + phosphate + H(+) [RHEA:19513]
  Location: Cytoplasm
  Function: Reversibly catalyzes the transfer of the carbamoyl group from carbamoyl phosphate (CP) to the N(epsilon) atom of ornithine (ORN) to produce L-citrulline.
